Organism: Homo sapiens

Regulation collected from pathway and interaction resources:
E2F4 (Transcription factor E2F4) regulates transcription of [this gene product] [HTRIdb; PMID 17531812]

Intercellular roles and location: intracellular

Target: MAGEC3
Identifier: Q8TD91
Protein name: Melanoma-associated antigen C3